N-Methyl-3,4-methylenedioxyamphetamine
Canis lupus familiaris, Comparative Toxicogenomics Database, MeSH D018817

Effects on cell and tissue processes:
- N-Methyl-3,4-methylenedioxyamphetamine affects positive regulation of cell death, in Madin Darby Canine Kidney Cells (PMID 24211539)
